perfluorodecanoic acid
Mus musculus, Comparative Toxicogenomics Database, MeSH C036567

Perfluorodecanoic acid results in increased expression of mRNA:
- Abcc2, Acot1, Cyp4a10, Il10, Ucp2, Ugt1a1, Ugt1a2, Ugt1a5, Ugt1a6a, Ugt1a7c (PMID 27344344)
- A2m, Cpt1b, Cyp7a1, Ehhadh, Fabp1, Mogat1, Nos2, Pdk4, Scd1 (PMID 23567314)
- Hoxa5, Hoxb7, Hoxc5, Hoxd10, Pdx1, Zeb1 (PMID 32534105)
- Cyp2b10, Cyp3a11, Cyp4a14, Nr1i3 (PMID 18648086)
- Abcb4, Abcg2, Abcg8 (PMID 38181850)
- FASN1, Hmgcs1, Srebf1 (PMID 36423729)
- Abcc3, Abcc4 (PMID 18757529)
- Bax, Casp3 (PMID 34358620)

Perfluorodecanoic acid results in decreased expression of mRNA:
- Slc10a1, Slco1a1, Slco1a4, Slco1b2 (PMID 18703564)
- Cyp27a1, Cyp7a1, Cyp8b1 (PMID 27344344)
- Cyp7b1, Slco2b1 (PMID 38181850)

Perfluorodecanoic acid results in decreased expression of protein:
- Slc10a1, Slco1a1, Slco1a4, Slco1b2 (PMID 18703564)

Perfluorodecanoic acid results in increased phosphorylation of protein:
- Atf2 (PMID 27344344)
- Cdk1 (PMID 34358620)

Perfluorodecanoic acid affects the localization of protein:
- Bub1b (PMID 34358620)
- Nr1i3 (PMID 18648086)

Perfluorodecanoic acid results in increased expression of protein:
- Gpt (PMID 38181850)
- Tnf (PMID 18757529)

Perfluorodecanoic acid results in increased activity of protein:
- Gpt (PMID 27344344)

Perfluorodecanoic acid results in decreased phosphorylation of protein:
- Rela (PMID 27344344)

Interactions in context:
- PPARA protein affects the reaction [perfluorodecanoic acid results in increased expression of ABCC2 mRNA] (PMID 27344344)
- NFE2L2 protein affects the reaction [perfluorodecanoic acid results in increased expression of ABCC3 mRNA] (PMID 18757529)
- PPARA protein affects the reaction [perfluorodecanoic acid results in increased expression of ABCC3 mRNA] (PMID 18757529)
- gadolinium chloride inhibits the reaction [perfluorodecanoic acid results in increased expression of ABCC4 mRNA] (PMID 18757529)
- NFE2L2 protein affects the reaction [perfluorodecanoic acid results in increased expression of ABCC4 mRNA] (PMID 18757529)
- PPARA protein affects the reaction [perfluorodecanoic acid results in increased expression of ABCC4 mRNA] (PMID 18757529)
- PPARA protein affects the reaction [perfluorodecanoic acid results in increased expression of ACOT1 mRNA] (PMID 27344344)
- PPARA protein affects the reaction [perfluorodecanoic acid results in increased phosphorylation of ATF2 protein] (PMID 27344344)
- PPARA protein affects the reaction [perfluorodecanoic acid results in decreased expression of CYP27A1 mRNA] (PMID 27344344)
- NR1I3 protein affects the reaction [perfluorodecanoic acid results in increased expression of CYP2B10 mRNA] (PMID 18648086)
- PPARA protein affects the reaction [perfluorodecanoic acid results in increased expression of CYP4A10 mRNA] (PMID 27344344)
- PPARA protein affects the reaction [perfluorodecanoic acid results in increased expression of CYP4A14 mRNA] (PMID 18648086)
- PPARA protein affects the reaction [perfluorodecanoic acid results in decreased expression of CYP7A1 mRNA] (PMID 27344344)
- [perfluoro-n-nonanoic acid co-treated with perfluorodecanoic acid co-treated with perfluoroundecanoic acid co-treated with perfluorododecanoic acid co-treated with perfluorooctanoic acid co-treated with perfluorooctane sulfonic acid] results in increased expression of DRD2 mRNA (PMID 34371090)
- PPARA protein affects the reaction [perfluorodecanoic acid results in increased expression of EHHADH mRNA] (PMID 27344344)
- benzyloxycarbonyltyrosyl-valyl-alanyl-aspartic acid fluoromethyl ketone inhibits the reaction [perfluorodecanoic acid results in increased expression of FASN mRNA] (PMID 36423729)
- PPARA protein affects the reaction [perfluorodecanoic acid results in increased activity of GPT protein] (PMID 27344344)
- PPARA protein promotes the reaction [perfluorodecanoic acid results in increased expression of GPT protein] (PMID 38181850)
- benzyloxycarbonyltyrosyl-valyl-alanyl-aspartic acid fluoromethyl ketone inhibits the reaction [perfluorodecanoic acid results in increased expression of HMGCS1 mRNA] (PMID 36423729)
- PPARA protein affects the reaction [perfluorodecanoic acid results in increased expression of HOXA5 mRNA] (PMID 32534105)
- PPARA protein affects the reaction [perfluorodecanoic acid results in increased expression of HOXB7 mRNA] (PMID 32534105)
- PPARA protein affects the reaction [perfluorodecanoic acid results in increased expression of HOXC5 mRNA] (PMID 32534105)
- PPARA protein affects the reaction [perfluorodecanoic acid results in increased expression of HOXD10 mRNA] (PMID 32534105)
- [perfluorooctane sulfonic acid co-treated with perfluorooctanoic acid co-treated with perfluorohexanesulfonic acid co-treated with perfluorodecanoic acid co-treated with perfluoro-n-heptanoic acid co-treated with perfluoroundecanoic acid co-treated with perfluoro-n-nonanoic acid] results in decreased expression of HSD3B1 mRNA (PMID 39933620)
- [perfluorooctane sulfonic acid co-treated with perfluorooctanoic acid co-treated with perfluorohexanesulfonic acid co-treated with perfluorodecanoic acid co-treated with perfluoro-n-heptanoic acid co-treated with perfluoroundecanoic acid co-treated with perfluoro-n-nonanoic acid] results in decreased expression of HSD3B1 protein (PMID 39933620)
- PPARA protein affects the reaction [perfluorodecanoic acid results in increased expression of IL10 mRNA] (PMID 27344344)
- NR1I3 protein affects the susceptibility to perfluorodecanoic acid (PMID 18648086)
- PPARA protein affects the reaction [perfluorodecanoic acid results in increased expression of PDX1 mRNA] (PMID 32534105)
- PPARA protein affects the reaction [perfluorodecanoic acid results in decreased expression of SLC10A1 mRNA] (PMID 18703564, 27344344)
- PPARA protein affects the reaction [perfluorodecanoic acid results in decreased expression of SLCO1A1 mRNA] (PMID 18703564)
- PPARA protein affects the reaction [perfluorodecanoic acid results in decreased expression of SLCO1A4 mRNA] (PMID 18703564)
- PPARA protein affects the reaction [perfluorodecanoic acid results in decreased expression of SLCO1B2 mRNA] (PMID 18703564, 27344344)
- PPARA protein affects the reaction [perfluorodecanoic acid results in decreased phosphorylation of RELA protein] (PMID 27344344)
- PPARA protein affects the reaction [perfluorodecanoic acid results in increased expression of UCP2 mRNA] (PMID 27344344)
- PPARA protein affects the reaction [perfluorodecanoic acid results in increased expression of UGT1A1 mRNA] (PMID 27344344)
- PPARA protein affects the reaction [perfluorodecanoic acid results in increased expression of UGT1A2 mRNA] (PMID 27344344)
- PPARA protein affects the reaction [perfluorodecanoic acid results in increased expression of UGT1A5 mRNA] (PMID 27344344)
- PPARA protein affects the reaction [perfluorodecanoic acid results in increased expression of UGT1A6A mRNA] (PMID 27344344)
- PPARA protein affects the reaction [perfluorodecanoic acid results in increased expression of UGT1A7C mRNA] (PMID 27344344)
- PPARA protein affects the reaction [perfluorodecanoic acid results in increased expression of ZEB1 mRNA] (PMID 32534105)
- PPARA protein affects the reaction [perfluorodecanoic acid results in increased expression of ZEB2 mRNA] (PMID 32534105)
- PPARA protein affects the susceptibility to perfluorodecanoic acid (PMID 18648086)
- benzyloxycarbonyltyrosyl-valyl-alanyl-aspartic acid fluoromethyl ketone inhibits the reaction [perfluorodecanoic acid results in increased expression of SCD1 mRNA] (PMID 36423729)
- [perfluorooctane sulfonic acid co-treated with perfluorooctanoic acid co-treated with perfluorohexanesulfonic acid co-treated with perfluorodecanoic acid co-treated with perfluoro-n-heptanoic acid co-treated with perfluoroundecanoic acid co-treated with perfluoro-n-nonanoic acid] results in decreased expression of SOD1 mRNA (PMID 39933620)
- benzyloxycarbonyltyrosyl-valyl-alanyl-aspartic acid fluoromethyl ketone inhibits the reaction [perfluorodecanoic acid results in increased expression of SREBF1 mRNA] (PMID 36423729)
- [perfluoro-n-nonanoic acid co-treated with perfluorodecanoic acid co-treated with perfluoroundecanoic acid co-treated with perfluorododecanoic acid co-treated with perfluorooctanoic acid co-treated with perfluorooctane sulfonic acid] results in decreased expression of TH mRNA (PMID 34371090)
- gadolinium chloride inhibits the reaction [perfluorodecanoic acid results in increased expression of TNF protein] (PMID 18757529)

Effects on cell and tissue processes:
- perfluorodecanoic acid results in decreased actin filament capping, in Oocytes (PMID 34358620)
- perfluorodecanoic acid results in decreased actin filament organization, in Oocytes (PMID 34358620)
- perfluorodecanoic acid results in increased apoptotic process, in Oocytes (PMID 34358620)
- strontium chloride promotes the reaction [perfluorodecanoic acid results in increased apoptotic process], in Oocytes (PMID 34358620)
- [perfluorooctane sulfonic acid co-treated with perfluorooctanoic acid co-treated with perfluorohexanesulfonic acid co-treated with perfluorodecanoic acid co-treated with perfluoro-n-heptanoic acid co-treated with perfluoroundecanoic acid co-treated with perfluoro-n-nonanoic acid] affects ATP metabolic process, in Granulosa Cells, Cells, Cultured, Mitochondria (PMID 39933620)
- [[perfluorooctane sulfonic acid co-treated with perfluorooctanoic acid co-treated with perfluorohexanesulfonic acid co-treated with perfluorodecanoic acid co-treated with perfluoro-n-heptanoic acid co-treated with perfluoroundecanoic acid co-treated with perfluoro-n-nonanoic acid] affects ATP metabolic process] which results in decreased abundance of Adenosine Triphosphate, in Granulosa Cells, Cells, Cultured, Mitochondria (PMID 39933620)
- perfluorodecanoic acid results in decreased bile acid and bile salt transport, in Liver (PMID 38181850)
- [perfluorodecanoic acid results in decreased expression of SLC10A1 mRNA] which results in decreased bile acid and bile salt transport, in Liver (PMID 38181850)
- NR1I3 protein promotes the reaction [perfluorodecanoic acid results in increased bilirubin conjugation], in Blood, Serum (PMID 38181850)
- perfluorodecanoic acid results in increased bilirubin conjugation, in Blood, Serum (PMID 38181850)
- PPARA protein promotes the reaction [perfluorodecanoic acid results in increased bilirubin conjugation], in Blood, Serum (PMID 38181850)
- perfluorodecanoic acid affects chromosome localization, in Oocytes (PMID 34358620)
- [perfluorooctane sulfonic acid co-treated with perfluorooctanoic acid co-treated with perfluorohexanesulfonic acid co-treated with perfluorodecanoic acid co-treated with perfluoro-n-heptanoic acid co-treated with perfluoroundecanoic acid co-treated with perfluoro-n-nonanoic acid] affects estrogen secretion, in Granulosa Cells, Cells, Cultured, Extracellular Fluid (PMID 39933620)
- [[perfluorooctane sulfonic acid co-treated with perfluorooctanoic acid co-treated with perfluorohexanesulfonic acid co-treated with perfluorodecanoic acid co-treated with perfluoro-n-heptanoic acid co-treated with perfluoroundecanoic acid co-treated with perfluoro-n-nonanoic acid] affects estrogen secretion] which results in decreased secretion of Estradiol, in Granulosa Cells, Cells, Cultured, Extracellular Fluid (PMID 39933620)
- perfluorodecanoic acid promotes the reaction [Rosiglitazone promotes the reaction [[1-Methyl-3-isobutylxanthine co-treated with INS1 protein co-treated with Dexamethasone] results in increased fat cell differentiation]], in 3T3-L1 Cells (PMID 34800597)
- perfluorodecanoic acid results in decreased female meiosis chromosome segregation, in Oocytes (PMID 34358620)
- perfluorodecanoic acid inhibits the reaction [strontium chloride results in increased female pronucleus assembly], in Oocytes (PMID 34358620)
- perfluorodecanoic acid results in increased histone H3-K27 acetylation, in Oocytes (PMID 34358620)
- perfluorodecanoic acid results in decreased histone H3-K4 trimethylation, in Oocytes (PMID 34358620)
- perfluorodecanoic acid results in increased histone H3-K9 trimethylation, in Oocytes (PMID 34358620)
- [perfluorooctane sulfonic acid co-treated with perfluorooctanoic acid co-treated with perfluorohexanesulfonic acid co-treated with perfluorodecanoic acid co-treated with perfluoro-n-heptanoic acid co-treated with perfluoroundecanoic acid co-treated with perfluoro-n-nonanoic acid] affects lipid oxidation, in Granulosa Cells, Cells, Cultured (PMID 39933620)
- perfluorodecanoic acid affects meiotic prophase I, in Oocytes (PMID 34358620)
- [perfluorodecanoic acid affects meiotic prophase I] which results in increased phosphorylation of CDK1 protein, in Oocytes (PMID 34358620)
- perfluorodecanoic acid inhibits the reaction [Nocodazole results in decreased meiotic prophase I], in Oocytes (PMID 34358620)
- perfluorodecanoic acid results in decreased meiotic spindle organization, in Oocytes (PMID 34358620)
- [[perfluorooctane sulfonic acid co-treated with perfluorooctanoic acid co-treated with perfluorohexanesulfonic acid co-treated with perfluorodecanoic acid co-treated with perfluoro-n-heptanoic acid co-treated with perfluoroundecanoic acid co-treated with perfluoro-n-nonanoic acid] affects regulation of mitochondrial membrane potential] which results in increased mitochondrial depolarization, in Granulosa Cells, Cells, Cultured, Mitochondria (PMID 39933620)
- [perfluorooctane sulfonic acid co-treated with perfluorooctanoic acid co-treated with perfluorohexanesulfonic acid co-treated with perfluorodecanoic acid co-treated with perfluoro-n-heptanoic acid co-treated with perfluoroundecanoic acid co-treated with perfluoro-n-nonanoic acid] results in increased mitochondrial depolarization, in Granulosa Cells, Cells, Cultured, Mitochondria (PMID 39933620)
- perfluorodecanoic acid affects mitochondrion organization, in Oocytes, Mitochondria (PMID 34358620)
- perfluorodecanoic acid results in increased negative regulation of bile acid biosynthetic process, in Liver (PMID 38181850)
- [perfluorodecanoic acid results in increased negative regulation of bile acid biosynthetic process] which results in increased abundance of Cholesterol, in Liver (PMID 38181850)
- PPARA protein promotes the reaction [perfluorodecanoic acid results in increased negative regulation of bile acid biosynthetic process], in Liver (PMID 38181850)
- [[perfluoro-n-nonanoic acid co-treated with perfluorodecanoic acid co-treated with perfluoroundecanoic acid co-treated with perfluorododecanoic acid co-treated with perfluorooctanoic acid co-treated with perfluorooctane sulfonic acid] results in increased negative regulation of dopamine biosynthetic process] which results in decreased abundance of Dopamine, in Brain (PMID 34371090)
- perfluorodecanoic acid results in increased negative regulation of meiotic cell cycle process involved in oocyte maturation, in Oocytes (PMID 34358620)
- [perfluorooctane sulfonic acid co-treated with perfluorooctanoic acid co-treated with perfluorohexanesulfonic acid co-treated with perfluorodecanoic acid co-treated with perfluoro-n-heptanoic acid co-treated with perfluoroundecanoic acid co-treated with perfluoro-n-nonanoic acid] results in decreased oxidative phosphorylation, in Granulosa Cells, Cells, Cultured, Mitochondria (PMID 39933620)
- perfluorodecanoic acid results in increased positive regulation of bile acid secretion, in Blood, Serum (PMID 38181850)
- PPARA protein promotes the reaction [perfluorodecanoic acid results in increased positive regulation of bile acid secretion], in Blood, Serum (PMID 38181850)
- [perfluorooctane sulfonic acid co-treated with perfluorooctanoic acid co-treated with perfluorohexanesulfonic acid co-treated with perfluorodecanoic acid co-treated with perfluoro-n-heptanoic acid co-treated with perfluoroundecanoic acid co-treated with perfluoro-n-nonanoic acid] affects progesterone secretion, in Granulosa Cells, Cells, Cultured, Extracellular Fluid (PMID 39933620)
- [[perfluorooctane sulfonic acid co-treated with perfluorooctanoic acid co-treated with perfluorohexanesulfonic acid co-treated with perfluorodecanoic acid co-treated with perfluoro-n-heptanoic acid co-treated with perfluoroundecanoic acid co-treated with perfluoro-n-nonanoic acid] affects progesterone secretion] which results in decreased secretion of Progesterone, in Granulosa Cells, Cells, Cultured, Extracellular Fluid (PMID 39933620)
- perfluorodecanoic acid affects reactive oxygen species metabolic process, in Oocytes, Intracellular Space (PMID 34358620)
- [perfluorodecanoic acid affects reactive oxygen species metabolic process] which results in increased abundance of Reactive Oxygen Species, in Oocytes, Intracellular Space (PMID 34358620)
- [perfluorooctane sulfonic acid co-treated with perfluorooctanoic acid co-treated with perfluorohexanesulfonic acid co-treated with perfluorodecanoic acid co-treated with perfluoro-n-heptanoic acid co-treated with perfluoroundecanoic acid co-treated with perfluoro-n-nonanoic acid] affects reactive oxygen species metabolic process, in Granulosa Cells, Cells, Cultured (PMID 39933620)
- [[perfluorooctane sulfonic acid co-treated with perfluorooctanoic acid co-treated with perfluorohexanesulfonic acid co-treated with perfluorodecanoic acid co-treated with perfluoro-n-heptanoic acid co-treated with perfluoroundecanoic acid co-treated with perfluoro-n-nonanoic acid] affects reactive oxygen species metabolic process] which results in increased abundance of Reactive Oxygen Species, in Granulosa Cells, Cells, Cultured (PMID 39933620)
- perfluorodecanoic acid affects regulation of mitochondrial membrane potential, in Oocytes, Mitochondria (PMID 34358620)
- [perfluorooctane sulfonic acid co-treated with perfluorooctanoic acid co-treated with perfluorohexanesulfonic acid co-treated with perfluorodecanoic acid co-treated with perfluoro-n-heptanoic acid co-treated with perfluoroundecanoic acid co-treated with perfluoro-n-nonanoic acid] affects regulation of mitochondrial membrane potential, in Granulosa Cells, Cells, Cultured, Mitochondria (PMID 39933620)
- [perfluorooctane sulfonic acid co-treated with perfluorooctanoic acid co-treated with perfluorohexanesulfonic acid co-treated with perfluorodecanoic acid co-treated with perfluoro-n-heptanoic acid co-treated with perfluoroundecanoic acid co-treated with perfluoro-n-nonanoic acid] results in decreased superoxide dismutase activity, in Granulosa Cells, Cells, Cultured (PMID 39933620)
- benzyloxycarbonyltyrosyl-valyl-alanyl-aspartic acid fluoromethyl ketone inhibits the reaction [[perfluorodecanoic acid affects triglyceride metabolic process] which results in increased abundance of Triglycerides], in 3T3-L1 Cells, Adipocytes, Intracellular Space (PMID 36423729)
- perfluorodecanoic acid affects triglyceride metabolic process, in 3T3-L1 Cells, Adipocytes, Intracellular Space (PMID 36423729)
- [perfluorodecanoic acid affects triglyceride metabolic process] which results in increased abundance of Triglycerides, in 3T3-L1 Cells, Adipocytes, Intracellular Space (PMID 36423729)
